Organism: Variovorax paradoxus (strain S110)

Sub-pathway: D-alanine from L-alanine
Step 1 of 1: Alanine racemase, gene alr (Vapar_0229), UniProt C5CX88, EC 5.1.1.1
  L-alanine = D-alanine [RHEA:20249]
  Cofactors: pyridoxal 5'-phosphate
  Evidence for the pathway: by sequence model

Pathway: D-alanine biosynthesis (amino-acid biosynthesis) in Variovorax paradoxus (strain S110).
